SynGO synapse annotation of Traf6
GO-CAM causal activity model. Organism: Rattus norvegicus.
Rationale: "TRAF6-facilitated K63 ubiquitination was diminished in K558R (Fig. S3B) and PSD-95ΔNT (Fig. 3D) mutants. In vitro ubiquitination assays using purified proteins showed that TRAF6, in conjunction with Ubc13/Uev1A, effectively delivered the ubiquitin moieties to PSD-95, which did not occur when TRAF6, UbK63, Ubc13, Uev1A, or PSD-95 was omitted from the reaction mix (Fig. 3E)." "Knocking down TRAF6 prevented the AP5-elicited increase of PSD-95 ubiquitination (Fig. 7G), supporting the notion that TRAF6 mediates constitutive K63 ubiquitination of PSD-95." "The activity-dependent assembly/disassembly of K63-polyUb chains may involve dynamic regulation of the E2-E3-substrate-DUB multiprotein complex we have identified in the PSD. The Ubc13/Uev1A dimer remains the only known K63-selective E2 that, together with the RING-domain family E3 ligase TRAF6, catalyzes the assembly of K63-polyUb chains on substrates. Our results suggest that the Ubc13/Uev1A-TRAF6 complex binds the PSD-95 NT and delivers ubiquitin moieties to cognate lysine sites.". Experimental description: M&M: "high-density (1 × 106) hippocampal neurons were prepared from E18 rat embryos"

Annotated activities:
1. activity of Traf6 [RNAi, cell fractionation, cell-based assay, qualitative western immunoblotting: PMID 28973854]
   part of: regulation protein catabolic process at postsynapse (occurs in glutamatergic synapse (part of hippocampal formation)) [PMID 28973854]

Gene products: Traf6